MNXR108457: (2S)-flavan-4-ol:NADP+ 4-oxidoreductase

Reaction: H(+) (MNXM1) + (2S)-flavanone (MNXM730001) + NADPH (MNXM738702) = (2S)-flavan-4-ol (MNXM3744) + NADP(+) (MNXM5)
Mass and charge balanced.
EC numbers: 1.1.1.234 (flavanone 4-reductase)

The same reaction in each source database:
- KEGG R03827 ((2S)-flavan-4-ol:NADP+ 4-oxidoreductase): (2S)-Flavan-4-ol + NADP+ <=> (2S)-Flavanone + NADPH + H+
- MetaCyc FLAVANONE-4-REDUCTASE-RXN: NADP+ + (2S)-flavan-4-ol <= H+ + NADPH + (2S)-flavanone
- Rhea 11228: (2S)-flavan-4-ol + NADP(+) = (2S)-flavanone + NADPH + H(+)
- ModelSEED rxn02709 ((2S)-Flavan-4-ol:NADP+ 4-oxidoreductase; (2S)-flavan-4-ol:NADP+ 4-oxidoreductase; R03827; flavanone 4-reductase): NADP + (2S)-Flavan-4-ol = NADPH + H+ + (2S)-Flavanone
